MNXR156990: Exchange of 1-Stearoylglycerophosphocholine

Reaction: 1-octadecanoyl-sn-glycero-3-phosphocholine (MNXM734086) [side 1] = 1-octadecanoyl-sn-glycero-3-phosphocholine (MNXM734086) [side 2]
Mass and charge balanced. Transport between compartments.

The same reaction in each source database:
- BiGG EX_pcholste_hs_e (Exchange of 1-Stearoylglycerophosphocholine): 1-Stearoylglycerophosphocholine [model boundary] = 1-Stearoylglycerophosphocholine [extracellular]
- BiGG PCHOLSTE_HSt1e (Transport of 1-Stearoylglycerophosphocholine, Vescicular): 1-Stearoylglycerophosphocholine [cytosol] = 1-Stearoylglycerophosphocholine [extracellular]
- VMH PCHOLSTE_HSt1e: 1-Stearoylglycerophosphocholine [extracellular] => 1-Stearoylglycerophosphocholine [cytosol]
